Thiamine diphosphate biosynthesis in Pectobacterium atrosepticum (strain SCRI 1043 / ATCC BAA-672) (Erwinia carotovora subsp. atroseptica)

Class: Cofactor biosynthesis

Member: Phosphomethylpyrimidine synthase, gene thiC (ECA0232), UniProt Q6DAM0, EC 4.1.99.17
  5-amino-1-(5-phospho-beta-D-ribosyl)imidazole + S-adenosyl-L-methionine = 4-amino-2-methyl-5-(phosphooxymethyl)pyrimidine + CO + 5'-deoxyadenosine + formate + L-methionine + 3 H(+) [RHEA:24840]
  Cofactors: [4Fe-4S] cluster
  Function: Catalyzes the synthesis of the hydroxymethylpyrimidine phosphate (HMP-P) moiety of thiamine from aminoimidazole ribotide (AIR) in a radical S-adenosyl-L-methionine (SAM)-dependent reaction.
  Evidence for the pathway: by sequence model
Member: Thiazole synthase, gene thiG (ECA0229), UniProt Q6DAM4, EC 2.8.1.10
  [ThiS sulfur-carrier protein]-C-terminal-Gly-aminoethanethioate + 2-iminoacetate + 1-deoxy-D-xylulose 5-phosphate = [ThiS sulfur-carrier protein]-C-terminal Gly-Gly + 2-[(2R,5Z)-2-carboxy-4-methylthiazol-5(2H)-ylidene]ethyl phosphate + 2 H2O + H(+) [RHEA:26297]
  Location: Cytoplasm
  Evidence for the pathway: by sequence model
Member: tRNA sulfurtransferase, gene thiI (ECA1134), UniProt Q6D841, EC 2.8.1.4
  [ThiI sulfur-carrier protein]-S-sulfanyl-L-cysteine + a uridine in tRNA + 2 reduced [2Fe-2S]-[ferredoxin] + ATP + H(+) = [ThiI sulfur-carrier protein]-L-cysteine + a 4-thiouridine in tRNA + 2 oxidized [2Fe-2S]-[ferredoxin] + AMP + diphosphate [RHEA:24176]
  [ThiS sulfur-carrier protein]-C-terminal Gly-Gly-AMP + S-sulfanyl-L-cysteinyl-[cysteine desulfurase] + AH2 = [ThiS sulfur-carrier protein]-C-terminal-Gly-aminoethanethioate + L-cysteinyl-[cysteine desulfurase] + A + AMP + 2 H(+) [RHEA:43340]
  Location: Cytoplasm
  Function: Catalyzes the ATP-dependent transfer of a sulfur to tRNA to produce 4-thiouridine in position 8 of tRNAs, which functions as a near-UV photosensor. Also catalyzes the transfer of sulfur to the sulfur carrier protein ThiS, forming ThiS-thiocarboxylate. This is a step in the synthesis of thiazole, in the thiamine biosynthesis pathway. The sulfur is donated as persulfide by IscS.
  Evidence for the pathway: by sequence model

Sub-pathway: 4-methyl-5-(2-phosphoethyl)-thiazole from 5-(2-hydroxyethyl)-4-methylthiazole
Step 1 of 1: Hydroxyethylthiazole kinase, gene thiM (ECA3197), UniProt Q6D299, EC 2.7.1.50
  5-(2-hydroxyethyl)-4-methylthiazole + ATP = 4-methyl-5-(2-phosphooxyethyl)-thiazole + ADP + H(+) [RHEA:24212]
  Cofactors: Mg(2+)
  Function: Catalyzes the phosphorylation of the hydroxyl group of 4-methyl-5-beta-hydroxyethylthiazole (THZ).
  Evidence for the pathway: by sequence model

Sub-pathway: thiamine phosphate from 4-amino-2-methyl-5-diphosphomethylpyrimidine and 4-methyl-5-(2-phosphoethyl)-thiazole
Step 1 of 1: Thiamine-phosphate synthase, gene thiE (ECA0231), UniProt Q6DAM1, EC 2.5.1.3
  2-[(2R,5Z)-2-carboxy-4-methylthiazol-5(2H)-ylidene]ethyl phosphate + 4-amino-2-methyl-5-(diphosphooxymethyl)pyrimidine + 2 H(+) = thiamine phosphate + CO2 + diphosphate [RHEA:47844]
  2-(2-carboxy-4-methylthiazol-5-yl)ethyl phosphate + 4-amino-2-methyl-5-(diphosphooxymethyl)pyrimidine + 2 H(+) = thiamine phosphate + CO2 + diphosphate [RHEA:47848]
  4-methyl-5-(2-phosphooxyethyl)-thiazole + 4-amino-2-methyl-5-(diphosphooxymethyl)pyrimidine + H(+) = thiamine phosphate + diphosphate [RHEA:22328]
  Cofactors: Mg(2+)
  Evidence for the pathway: by sequence model
